iZ_1308: Threonine and Lysine Metabolism
Organism: Escherichia coli O157:H7 str. EDL933
19 reactions and 19 genes.

1. Aspartate kinase (ASPK), EC 2.7.2.4
   L-Aspartate + ATP ⇌ 4-Phospho-L-aspartate + ADP  (cytosol)
   Genes: thrA [Z0002] or metL [Z5495] or lysC [Z5622]

2. Aspartate-semialdehyde dehydrogenase (ASAD), EC 1.2.1.11
   L-Aspartate 4-semialdehyde + Nicotinamide adenine dinucleotide phosphate + Phosphate ⇌ 4-Phospho-L-aspartate + H+ + Nicotinamide adenine dinucleotide phosphate - reduced  (cytosol)
   Genes: asd [Z4797]

3. L-allo-threonine dehydrogenase (ATHRDHr), EC 1.1.1.381
   L-Allo-threonine + Nicotinamide adenine dinucleotide phosphate ⇌ L-2-Amino-3-oxobutanoate + H+ + Nicotinamide adenine dinucleotide phosphate - reduced  (cytosol)
   Genes: ydfG [Z2158]

4. L-2-amino-3-oxobutanoate decarboxylation (spontaneous) (AOBUTDs), EC 1.1.1.381
   L-2-Amino-3-oxobutanoate + H+ → Aminoacetone + CO2  (cytosol)
   Genes: none (spontaneous)

5. Aminopropanol dehydrogenase reversible (APPLDHr), EC 2.3.1.37, 1.1.1.75
   Aminoacetone + H+ + Nicotinamide adenine dinucleotide - reduced ⇌ 1-Aminopropan-2-ol + Nicotinamide adenine dinucleotide  (cytosol)
   Genes: gldA [Z5500]

6. Homoserine dehydrogenase (NADPH) (HSDy), EC 1.1.1.3
   L-Homoserine + Nicotinamide adenine dinucleotide phosphate ⇌ L-Aspartate 4-semialdehyde + H+ + Nicotinamide adenine dinucleotide phosphate - reduced  (cytosol)
   Genes: metL [Z5495] or thrA [Z0002]

7. Dihydrodipicolinate synthase (DHDPS)
   L-Aspartate 4-semialdehyde + Pyruvate → 2,3-Dihydrodipicolinate + 2 H2O + H+  (cytosol)
   Genes: dapA [Z3737]

8. Dihydrodipicolinate reductase (NADPH) (DHDPRy), EC 1.3.1.26
   2,3-Dihydrodipicolinate + H+ + Nicotinamide adenine dinucleotide phosphate - reduced → Nicotinamide adenine dinucleotide phosphate + 2,3,4,5-Tetrahydrodipicolinate  (cytosol)
   Genes: dapB [Z0036]

9. Tetrahydrodipicolinate succinylase (THDPS), EC 2.3.1.117
   H2O + Succinyl-CoA + 2,3,4,5-Tetrahydrodipicolinate → Coenzyme A + N-Succinyl-2-L-amino-6-oxoheptanedioate  (cytosol)
   Genes: dapD [Z0176]

10. Succinyldiaminopimelate transaminase (SDPTA), EC 2.6.1.17
   2-Oxoglutarate + N-Succinyl-LL-2,6-diaminoheptanedioate ⇌ L-Glutamate + N-Succinyl-2-L-amino-6-oxoheptanedioate  (cytosol)
   Genes: argD [Z4720]

11. Homoserine kinase (HSK), EC 2.7.1.39
   ATP + L-Homoserine → ADP + H+ + O-Phospho-L-homoserine  (cytosol)
   Genes: thrB [Z0003]

12. Threonine synthase (THRS), EC 4.2.3.1
   H2O + O-Phospho-L-homoserine → Phosphate + L-Threonine  (cytosol)
   Genes: thrC [Z0004]

13. Threonine aldolase (THRA), EC 4.1.2.5, 4.1.2.48
   L-Threonine → Acetaldehyde + Glycine  (cytosol)
   Genes: glyA [Z3827] or ybjU [Z1104]

14. Phospho-L-threonine phosphatase (periplasmic) (PTHRpp), EC 3.1.3
   H2O + L-Threonine O-3-phosphate → Phosphate + L-Threonine  (periplasm)
   Genes: aphA [Z5654]

15. Succinyl-diaminopimelate desuccinylase (SDPDS), EC 3.5.1.18
   H2O + N-Succinyl-LL-2,6-diaminoheptanedioate → LL-2,6-Diaminoheptanedioate + Succinate  (cytosol)
   Genes: dapE [Z3730]

16. Diaminopimelate epimerase (DAPE), EC 5.1.1.7
   LL-2,6-Diaminoheptanedioate ⇌ Meso-2,6-Diaminoheptanedioate  (cytosol)
   Genes: dapF [Z5326]

17. Diaminopimelate decarboxylase (DAPDC), EC 4.1.1.20
   Meso-2,6-Diaminoheptanedioate + H+ → CO2 + L-Lysine  (cytosol)
   Genes: lysA [Z4156]

18. Lysine decarboxylase (LYSDC), EC 4.1.1.18
   H+ + L-Lysine → 1,5-Diaminopentane + CO2  (cytosol)
   Genes: ldcC [Z0198]

19. L-allo-Threonine Aldolase (THRA2)
   L-Allo-threonine → Acetaldehyde + Glycine  (cytosol)
   Genes: glyA [Z3827] or ybjU [Z1104]

Genes: asd, thrA, metL, lysC, ydfG, lysA, dapF, dapB, dapA, gldA, thrB, ldcC, aphA, dapE, argD, dapD, glyA, ybjU, thrC